EC 3.1.2.21, dodecanoyl-[acyl-carrier-protein] hydrolase (SABIO-RK enzyme)
Other names: dodecanoyl-[acyl-carrier protein] hydrolase; lauryl-acyl-carrier-protein hydrolase; dodecanoyl-acyl-carrier-protein hydrolase; dodecyl-acyl-carrier protein hydrolase; dodecanoyl-[acyl-carrier protein] hydrolase; dodecanoyl-[acyl-carrier-protein] hydrolase
Class: Hydrolases > Acting on ester bonds > Thiolester hydrolases

Reactions measured:
- H2O + Dodecanoyl-[acyl-carrier protein] <-> Holo-[acyl-carrier protein] + Dodecanoate
- H2O + Tetradecanoyl-[acp] <-> Holo-[acyl-carrier protein] + Myristic acid